Organism: Mus musculus
Source: miRTarBase
Content: experimentally tested microRNA to target interactions; genes are those of the organism named

Repressed targets with strong evidence (3):
- Ctnnb1 (catenin beta 1): Immunohistochemistry, Luciferase reporter assay, qRT-PCR, Western blot (site TGCGGTTATAGAAATGGTTCAGA); PMID 24594381
- Eif5a (eukaryotic translation initiation factor 5A): Luciferase reporter assay, Microarray, qRT-PCR, Western blot (site GGGAGUGGGUACUGCCUGUGGUUUAG, GGGAGUGGGUACUGCCUGUGAAUUAGG); PMID 28331100
- Vcan (versican): Immunohistochemistry, Luciferase reporter assay, qRT-PCR, Western blot (site AGAGGTCTTTAATCATTGGTTCGGC, AGAGGTCTTTAATCATTGGAAGGGC); PMID 24594381

Weak evidence from  brain, PMID 15854907 (1):
Rtl1

Weak evidence from HITS-CLIP, PMID 21258322 (12):
Mrpl51 Smad9 Moap1 Gpr157 Mfsd2b Zfp935 Zfp607a Foxr1 Dkc1 Zc3h12a Casp8 Scml4

Weak evidence from HITS-CLIP, PMID 23142080 (5):
- Cadm2 (cell adhesion molecule 2)
- Chic1 (cysteine-rich hydrophobic domain 1)
- Dnaaf11 (dynein axonemal assembly factor 11)
- Hs6st2 (heparan sulfate 6-O-sulfotransferase 2)
- Stx8 (syntaxin 8)

Weak evidence from HITS-CLIP, PMID 23597149 (6):
- Gla (galactosidase, alpha)
- Gm10778 (predicted gene 10778)
- Polr2l (polymerase (RNA) II (DNA directed) polypeptide L)
- Prc1 (protein regulator of cytokinesis 1)
- Stxbp2 (syntaxin binding protein 2)
- Trpm3 (transient receptor potential cation channel, subfamily M, member 3)

Weak evidence from HITS-CLIP, PMID 25083871 (10):
Cxcr2, Plppr1, Slc35a3, Sp9, Milr1, Pbld1, Loxl2, Arhgef3, Zfp93, Arid4b

microRNA: mmu-miR-434-3p
